Pathway: pimeloyl-CoA biosynthesis
Organism: Bacillus spizizenii (strain ATCC 23059 / NRRL B-14472 / W23) (Bacillus subtilis subsp. spizizenii)

Class: Metabolic intermediate metabolism

Sub-pathway: pimeloyl-CoA from pimelate
Step 1 of 1: 6-carboxyhexanoate--CoA ligase, gene bioW (BSUW23_14650), UniProt E0TXE1, EC 6.2.1.14
  heptanedioate + ATP + CoA = 6-carboxyhexanoyl-CoA + AMP + diphosphate [RHEA:14781]
  Cofactors: Mg(2+)
  Evidence for the pathway: by sequence model
